Target: AZIN1
Organism: Homo sapiens
Identifier: O14977
Protein name: Antizyme inhibitor 1

Regulation collected from pathway and interaction resources:
hsa-miR-433-3p targets the mRNA of AZIN1 [miRTarBase; PMID 23868013]
Binding partners, no direction known: OAZ2 [HINT, IntAct, SPIKE; PMID 17353931, 33961781, 17145710]; OAZ3 [HINT, HuRI, IntAct; PMID 18062773, 33961781, 25416956, 31515488]

Intercellular roles and location: intracellular